MNXR168667: reaction in the MetaNetX namespace

Reaction: H(+) + 15-deoxy-Delta(12,14)-prostaglandin J2 + glycerol = 2-glyceryl-15-deoxy-Delta(12,14)-prostaglandin J2 + H2O
Mass and charge balanced.
Compounds:
- H(+) (MNXM1; mnx:PROTON), H, charge 1, SMILES [H+]
- 15-deoxy-Delta(12,14)-prostaglandin J2 (MNXM33413; chebi:85236), C20H27O3, charge -1, SMILES CCCCC/C=C/C=C1/C(=O)C=C[C@@H]1C/C=C\CCCC(=O)[O-]
- glycerol (MNXM89612; chebi:17754), C3H8O3, charge 0, SMILES OCC(O)CO
- 2-glyceryl-15-deoxy-Delta(12,14)-prostaglandin J2 (MNXM33410; chebi:85238), C23H34O5, charge 0, SMILES CCCCC/C=C/C=C1/C(=O)C=C[C@@H]1C/C=C\CCCC(=O)OC(CO)CO
- H2O (WATER; mnx:WATER), H2O, charge 0, SMILES [H]O[H]

The same reaction in each source database:
- Rhea 45416: 2-glyceryl-15-deoxy-Delta(12,14)-prostaglandin J2 + H2O = 15-deoxy-Delta(12,14)-prostaglandin J2 + glycerol + H(+)
